PIP4K2B: pathway-derived functional interactions
Reactome functional interaction network. Organism: Homo sapiens.

PIP4K2B is acted on by [catalysis] MAP2K6.
PIP4K2B is acted on by [expression control] EP300.
PIP4K2B is functionally linked, without direction, to [same complex, shared input] PIN1.
PIP4K2B is functionally linked, without direction, to [same complex] PIP4K2A, PIP4K2C.